EC 2.7.9.4: alpha-glucan, water dikinase (BRENDA) (part 1 of 4)
MetaCyc pathways: starch degradation II

Protein in Arabidopsis thaliana: seeds [Ritte 2003]; studied in [Kotting 2005, Sherameti 2005, Baunsgaard 2005, Yano 2005, Ritte 2006, Hejazi 2008, Christiansen 2009a, Christiansen 2009b, Hejazi 2012]; GWD2 (Q9STV0) (ecotype Columbia-0, wild-type or mutant lacking AtGWD2) [Glaring 2007]; GWD1 (Q9SAC6), GWD2 (Q9STV0) [Mahlow 2016, Pirone 2017]; GWD1 (Q9SAC6) [Mahlow 2014, Skeffington 2014, Hejazi 2014, Im 2014]; GWD2 (Q9STV0) [Adegbaju 2020]; GWD3 (Q6ZY51), GWD2 (Q9STV0) [Xu 2018]
Natural substrates and products in Arabidopsis thaliana: amylopectin + ATP + H2O -> AMP + phospho-amylopectin + phosphate (essential step within starch metabolism. In Arabidopsis leaves starch turnover requires a close collaboration of alpha-glucan, water dikinase and phosphoglucan, water dikinase) [Kotting 2005]; amylopectin + ATP + H2O -> AMP + phospho-amylopectin + phosphate (the endophytic fungus Piriformospora indica stimulates the expression of glucan-water dikinase Arabidopsis roots through a homeodomain transcription factor that binds to a conserved motif in the promoter) [Sherameti 2005]; phospho-amylopectin + ATP + H2O -> AMP + phospho-amylopectin + phosphate (the enzyme is involved in degradation of transistory starch) [Baunsgaard 2005]; amylopectin + ATP + H2O -> AMP + phospho-amylopectin + phosphate (the enzyme is involved in the cold-induced development of freezing tolerance in Arabidopsis) [Yano 2005]; ATP + alpha-glucan + H2O -> AMP + phospho-alpha-glucan + phosphate (exclusive phosphorylation of C-6 position, in vitro) [Glaring 2007]; not involved in transient starch degradation, plants lacking AtGWD show similar starch and sugar content as wild-type plants [Glaring 2007]; phosphorylation by GWD mediates phase transition from highly ordered to hydrated state glucans [Hejazi 2008]; phosphorylation of crystalline maltodextrin initiates solubilisation of both phosphorylated and neutral glucans [Hejazi 2008]; substrate-specificity defined by physical arrangements of alpha glucans and by molecular order of glucan helices [Hejazi 2008]; ATP + amylopectin + H2O -> ? (phosphorylation at the C3 position of glucose residues in amylopectin) [Christiansen 2009a]; GWD3-SBD shows strongest binding towards alpha-cyclodextrin and no detectable affinity for linear maltooligosaccharides or for phosphorylated beta-cyclodextrin [Christiansen 2009b]; ATP + alpha-glucan + H2O -> AMP + phospho-alpha-glucan + phosphate (dikinases use ATP as a dual phosphate donor and transfer the beta- and gamma-phosphate groups to two distinct acceptor molecules, a glucan and water) [Mahlow 2016]; ATP + alpha-glucan + H2O -> AMP + phospho-alpha-glucan + phosphate (dikinases use ATP as a dual phosphate donor and transfer the beta- and gamma-phosphate groups to two distinct acceptor molecules, a glucan and water. A conserved histidine residue within this domain is capable of accepting the beta-phosphate group of ATP followingnucleotide binding and hydrolysis) [Mahlow 2016]; ATP + alpha-glucan + H2O -> AMP + phospho-alpha-glucan + phosphate [Mahlow 2014]
Natural substrates and products in Arabidopsis thaliana: the activity of GWD correlates with the amount of accessible glucan chains on the starch granule surface [Mahlow 2014]; ATP + alpha-glucan + H2O -> AMP + phospho-alpha-glucan + phosphate (GWD phosphorylates the hydroxyl group at carbon atoms 6) [Hejazi 2014]
Substrates and products in Arabidopsis thaliana: phospho-amylopectin + ATP + H2O -> AMP + phospho-amylopectin + phosphate (AtGWD3 primarily catalyzes phosphorylation at the C-3 position of the glucose unit of preferably pre-phosphorylated amylopectin substrate with lon side chains) [Baunsgaard 2005]; amylopectin + ATP + H2O -> AMP + phospho-amylopectin + phosphate [Yano 2005]; ATP + amylopectin + H2O -> AMP + phospho-amylopectin + phosphate (1 h, 30°C, pH 7, in presence of 10 mM NH4Cl, 10 mM MgCl2, 0.5 mM dithiothreitol, 0.2 mg/ml bovine serum albumin, substrates: waxy maize amylopectin (unmodified (glycogen), elongated by phosphorylase a, pre-phosphorylated by potato glucan, water dikinase (GWD), or elongated and pre-phosphorylated) or soluble potato starch; product: reaction stop by boiling) [Glaring 2007]; activity is independent of pre-phosphorylation of glucan substrate [Glaring 2007]; ATP + alpha-glucan + H2O -> AMP + phospho-alpha-glucan + phosphate (phosphorylation at C-6 position, crystallized maltodextrin, natural starch from maize, potato, Arabidopsis, A- and B-allomorph type) [Hejazi 2008]; crystallized maltodextrin represents B-type starch allomorph, 30 min or 1 h, linear phosphorylation kinetics with respect to time and enzyme concentration (up to 1 h), phosphorylation at the surface of the crystalline maltodextrin, formation of a wide range of phosphoglucans (detection of mono-, di, and triphosphorylated alpha glucans), initiation of solubilisation of both phosphoglucans and neutral glucans from the crystalline maltodextrin [Hejazi 2008]; ATP + crystalline maltodextrin + H2O -> AMP + phosphorylated crystalline maltodextrin + phosphate [Hejazi 2012]; ATP + alpha-glucan + H2O -> AMP + phospho-alpha-glucan + phosphate (GWD phosphorylates the hydroxyl group at carbon atom 6, the gamma-phosphate group of ATP is transferred to water and the beta-phosphate group to an autocatalytical histidine residue via a phosphoramidate bond) [Mahlow 2016]; ATP + alpha-glucan + H2O -> AMP + phospho-alpha-glucan + phosphate (GWD phosphorylates the hydroxyl group at carbon atoms 6 and 3, the gamma-phosphate group of ATP is transferred to water and the beta-phosphate group to an autocatalytical histidine residue via a phosphoramidate bond. The phosphoramidate bond is acid labile, but rather stable under alkaline conditions. The gamma-phosphate group is transferred to water. GWD-dependent incorporation of starch phosphate monoesters is higher after removing these surface-exposed glucans by amylolytic enzymes) [Mahlow 2016]
Substrates and products in Arabidopsis thaliana: ATP + crystalline maltodextrin + H2O -> AMP + phospho-alpha-glucosyl-maltodextrin + phosphate (crystalline maltodextrin (MDcryst) is used as a model substrate for glucan phosphorylating enzyme activity that mimics features of native starches, such as allomorph and crystallinity but omitted branching. MDcryst has a higher degree of crystallinity and, therefore, recombinant GWD phosphorylates MDcryst with much higher rates than any other native starches tested so far. The incorporation of phosphate esters results in the release of phosphorylated (single, double, and triple phosphorylated glucan chains) as well as neutral maltodextrins from the water-insoluble MDcryst, indicating that the action of GWD disrupts the ordered arrangement of maltodextrins at the particle surface) [Mahlow 2016]; no phosphorylation of the hydroxyl group at the C2 position [Mahlow 2016]; ATP + starch + H2O -> AMP + phosphorylated starch + phosphate [Adegbaju 2020]
Cofactors in Arabidopsis thaliana: ATP [Christiansen 2009a, Mahlow 2016, Mahlow 2014, Skeffington 2014, Hejazi 2014]
Metals and ions in Arabidopsis thaliana: Mg2+ (required) [Mahlow 2016, Mahlow 2014, Hejazi 2014]; Mg2+ required [Skeffington 2014]
Activators (+) in Arabidopsis thaliana: light increases the enzyme activity [Hejazi 2014]
Specific activity in Arabidopsis thaliana: 0.02 µmol/min/mg (amylopectin, mean chain length: 23.5, nmol glucose-6-phosphate/mg: 0.1) [Glaring 2007]; 0.04 µmol/min/mg (amylopectin, pre-phosphorylated, mean chain length: 24.8, nmol glucose-6-phosphate/mg: 0.5) [Glaring 2007]; 0.49 µmol/min/mg (amylopectin, elongated, mean chain length: 29.7, nmol glucose-6-phosphate/mg: 0.1) [Glaring 2007]; 0.65 µmol/min/mg (amylopectin, elongated and pre-phosphorylated, mean chain length: 30.8, nmol glucose-6-phosphate/mg: 39.4) [Glaring 2007]; 1.36 µmol/min/mg (soluble potato starch) [Glaring 2007]; conversion of heat solubilized maltodextrin below 1 nmol/min/mg [Hejazi 2008]; 0.00007 µmol/min/mg (wheat starch, kernel, A-allomorph) [Hejazi 2008]; 0.00008 µmol/min/mg (waxy maize starch, kernel, A-allomorph) [Hejazi 2008]; 0.00011 µmol/min/mg (maize starch, kernel, A-allomorph) [Hejazi 2008]; 0.0012 µmol/min/mg (amylose extender mutant maize, kernel, B-allomorph) [Hejazi 2008]; 0.0023 µmol/min/mg (potato starch, tuber, B-allomorph) [Hejazi 2008]; 0.0112 µmol/min/mg (Arabidopsis sex1-3, leaf, B-allomorph) [Hejazi 2008]; 0.058 µmol/min/mg (crystalline maltodextrin, B-allomorph) [Hejazi 2008]
Function in Arabidopsis thaliana: evolution (the largest differences in the amino acid sequence of GWD, EC 2.7.9.4, and PWD, EC 2.7.9.5, span the non-catalytic N-terminal region. In case of PWD, the N-terminus contains a single starch-binding domain (SBD) that belongs to the well-characterized carbohydrate-binding module (CBM) family CBM20. In contrast to PWD, the identity of the N-terminal starch-binding domain of GWD is less pronounced but might be assigned to the recently identified CBM45 family) [Mahlow 2016]; malfunction (AtGWD2 knockout mutants do not accumulate high amounts of starch nor have a visible growth phenotype compared to wild-type plants) [Mahlow 2016]; malfunction (mutants lacking the enzyme reveal a starch excess phenotype as well as growth retardation. The lack of GWD causes a reduction of G6P and G3P. The lack of GWD in mature Arabidopsis thaliana plants as observed in the null mutant sex1-8 results in a fivefold increased leaf starch content compared to wild-type plants. Although the internal structure of sex1-8 starch granules is similar to wild-type, the length as well as the abundance of glucan chains exposed on the granule surface differs in the mutant. The lack of GWD in mature sex1-8 plants results in a shift of the chain length distribution towards shorter glucan chains at the granule surface, the abundance of glucan chains at the granule surface is increased in the mutant compared to wild-type. Similar to the Arabidopsis GWD null mutant, the altered surface properties are also present in two partially complemented sex1-8 mutants which have compared to WT an approx. 79% and 93% lowered GWD protein level, respectively. Reduced expression of GWD impair the elongation of existing glucan chains catalyzed by starch synthase 1 (AtSS1), one of the dominate starch synthesizing activity in Arabidopsis. Impaired starch degradation caused by GWD deficiency may lead to lowered export of sugars to heterotrophic tissue and an overall reduction of biomass) [Mahlow 2016]; metabolism (during starch metabolism, the phosphorylation of glucosyl residues of amylopectin is a repeatedly observed process. The phosphorylation is mediated by dikinases, the glucan, water dikinase (GWD, EC 2.7.9.4) and the phosphoglucan, water dikinase (PWD, EC 2.7.9.5). By the collaborative action of both enzymes, the initiation of a transition of alpha-glucans from highly ordered, water-insoluble state to a less order state is realized and thus the initial process of starch degradation) [Mahlow 2016]
Function in Arabidopsis thaliana: physiological function (the starch-related dikinase utilizes ATP as dual phosphate donor transferring the terminal gamma-phosphate group to water selectively to C6 position of a glucosyl residue within amylopectin. The action of the dikinase is restricted to the granule surface and glucan chains exposed at the surface account only for a minor proportion of the entire granule. Glucan chains that are phosphorylated by the dikinase remain covalently linked to the insoluble starch particle. In Arabidopsis leaf starch about 0.1% of the glucosyl residues are phosphorylated, respectively. GWD is responsible for C3 and C6 phosphorylation. A significant PWD-mediated C3 phosphorylation requires the preceding phosphorylation by GWD in Arabidopsis thaliana wild-type starch. GWD preferentially acts on crystalline surfaces and GWD-mediated phosphorylation enables a phase transition at the granule surface from a solid to a more soluble state enabling a significant amylolysis) [Mahlow 2016]; physiological function (the starch-related dikinase utilizes ATP as dual phosphate donor transferring the terminal gamma-phosphate group to water selectively to C6 position of a glucosyl residue within amylopectin. The action of the dikinase is restricted to the granule surface and glucan chains exposed at the surface account only for a minor proportion of the entire granule. Glucan chains that are phosphorylated by the dikinase remain covalently linked to the insoluble starch particle. In Arabidopsis, leaf starch and potato tuber starch about 0.1 and 1% of the glucosyl residues are phosphorylated, respectively. A direct access of AtGWD2 to leaf starch granules in vivo and an overall impact on transitory starch metabolism is excluded) [Mahlow 2016]; malfunction (GWD-deficient Arabidopsis thaliana mutants have a starch excess phenotype (sex1). The internal structure of granules isolated from GWD mutant plants, having reduced or no GWD activity, is unaffected, as thermal stability, allomorph, chain length distribution and density of starch granules are similar to wild-type, but short glucan chain residues located at the granule surface dominate in starches of transgenic plants and impede GWD activity. A similarly reduced rate of phosphorylation by GWD is also observed in potato tuber starch fractions that differ in the proportion of accessible glucan chain residues at the granule surface. A model is proposed to explain the characteristic morphology of starch granules observed in GWD transgenic plants. The model postulates that the occupancy rate of single glucan chains at the granule surface limits accessibility to starch-related enzymes) [Mahlow 2014]
Function in Arabidopsis thaliana: metabolism (glucan, water dikinase is a key enzyme of starch metabolism) [Mahlow 2014]; physiological function (phosphorylation of transitory starch by alpha-glucan, water dikinase during starch turnover affects the surface properties and morphology of starch granules) [Mahlow 2014]; malfunction analysis of changes in GWD protein abundance in relation to starch levels in wild-type plants, in transgenic plants in which GWD transcripts are strongly reduced by induction of RNA interference, and in transgenic plants overexpressing GWD, overview. Overexpression of GWD does not accelerate starch degradation in leaves, and starch degradation is not inhibited until GWD levels are reduced by 70%. GWD protein levels do not vary over the diel cycle and the protein has a half-life of 2 days. Plants expressing redox-insensitive GWD have normal starch turnover [Skeffington 2014]; metabolism the first step on the pathway of starch degradation in Arabidopsis thaliana leaves at night is the phosphorylation of starch polymers, catalyzed by glucan, water dikinase, GWD. The enzyme exerts only a low level of control over starch degradation in Arabidopsis leaves. The starch-phosphorylating enzymes are attractive candidates for the control of flux through starch degradation. Daily control of starch degradation is likely to be at a posttranslational level Arabidopsis thaliana [Skeffington 2014]; physiological function enzyme GWD is a subject to redox regulation. A disulfide bond can be reduced in vitro by micromolar concentrations of reduced thioredoxins, resulting in activation of the enzyme. Enzyme GWD in the soluble fraction of plant extracts is in the reduced form, but a fraction of the enzyme bound to starch granules is reported to be in an oxidized, inactive form. Enzyme GWD has a long half-life and a low flux control coefficient for starch degradation. Transcriptional regulation of GWD protein levels is unlikely to be important for the control of starch degradation [Skeffington 2014]; physiological function (glucan phosphorylation mediated by alpha-glucan, water dikinase is essential in the light phase for a functional transitory starch turnover. The length of the light phase affects the phosphorylation state of the transitory starch and, by this, the average leaf starch content and the resulting growth of the plants. The longer the light period, the higher the starch phosphorylation rate at G-6 of alpha-glucan and the lower the starch content. Starch phosphorylation by GWD in the light phase is in parts necessary for proper starch degradation in the following night) [Hejazi 2014]
Function in Arabidopsis thaliana: physiological function (the enzyme is involved in starch degradation) [Im 2014]; malfunction (gwd2 mutants are shrunken, with the epidermal cells of the seed coat irregularly shaped. gwd2 seeds contain a lower lipid to protein ratio and are impaired in germination) [Pirone 2017]; physiological function (important enzyme of starch metabolism. Catalyzes the addition of phosphate groups to amylopectin chains at the surface of starch granules, changing its physicochemical properties) [Pirone 2017]; physiological function (the enzyme plays no role in transient starch metabolism. The enzyme (GWD2) possibly in concert with BAM5, may thus contribute to controlling the ratio between soluble and insoluble polysaccharides in plants) [Pirone 2017]; evolution (significant diversity in the evolution of alpha-glucan, water dikinase enzymes across plant species may be evolutionarily advantageous according to the varying needs for phosphorylated stored starch between plants and environments. Computational approaches to compare the enzyme sequences of 48 plant species provide an insight into the evolutionary variation in catalytic activity of alpha-glucan, water dikinase among plants. Deleterious mutations are identified for some plants at various positions of the five aromatic amino acids, which are highly conserved in tandems of CBM45 and vital for binding of the enzymes to starch. These mutations may be responsible for altered carbohydrate binding activity of alpha-glucan, water dikinase in plants, thereby affecting phosphorylation of transit and stored starch) [Adegbaju 2020]; metabolism (the enzyme catalyzes starch phosphorylation, an integral step in transitory starch degradation) [Adegbaju 2020]
Expression in Arabidopsis thaliana: up-regulated (the SEX1 gene expression is induced in HsPIPKIalpha lines, i.e. transgenic Arabidopsis thaliana plants constitutively expressing human phosphatidylinositol 4-phosphate 5-kinase Ialpha, HsPIPKIalpha, in plasma membranes. Transcripts of genes involved in starch metabolism such as SEX1 (glucan water dikinase) and SEX4 (phosphoglucan phosphatase), DBE (debranching enzyme), MEX1 (maltose transporter), APL3 (ADP-glucose pyrophosphorylase) and glucose-6-phosphate transporter (Glc6PT) are upregulated in the HsPIPKIalpha plants, overview) [Im 2014]
Localisation in Arabidopsis thaliana: chloroplast [Baunsgaard 2005, Mahlow 2016, Mahlow 2014, Im 2014, Pirone 2017]; cell wall (along the cell wall, N-terminal 158 and 61 amino acids (revealed by confocal laser scanning microscopy)) [Glaring 2007]; extra-plastidial localisation of full-length enzyme (in vitro chloroplast import assay), lack of chloroplast transit peptide [Glaring 2007]; no fluorescence signal detected for full-length enzyme or its 610 N-terminal residues fused to eYFP or eGFP [Glaring 2007]; nucleus (N-terminal 158 and 61 amino acids (revealed by confocal laser scanning microscopy)) [Glaring 2007]; plastid [Hejazi 2012]; chloroplast envelope (the expression of AtGWD2 is in a relatively late stage of plant development) [Mahlow 2016]; the GWD full-length protein binds to native starch granules in vivo and in vitro. Binding of GWD in vivo is dependent on the metabolic status of the cells. A significantly higher proportion of the dikinases is associated with native leaf starch granules isolated during the dark period than in the light phase of the photoperiod [Mahlow 2016]; starch granule (the enzyme acts significantly on the surface of native starch granules) [Mahlow 2016]; starch granule (altered GWD expression levels influence the surface properties of starch granules, determination of granule morphologies in different transgenic lines, which affects the starch synthesis by enzyme AtSS1, overview) [Mahlow 2014]; starch granule [Hejazi 2014, Im 2014]; cytosol [Pirone 2017]
Source tissue in Arabidopsis thaliana: leaf [Ritte 2003, Kotting 2005, Baunsgaard 2005, Mahlow 2016, Mahlow 2014, Skeffington 2014, Hejazi 2014, Im 2014]; root [Sherameti 2005, Baunsgaard 2005]; inflorescence [Baunsgaard 2005]; enzyme is expressed in all starch-synthesizing tissues [Baunsgaard 2005]; silique [Baunsgaard 2005]; stem [Baunsgaard 2005]; abscission zone (floral organ, strong expression in vascular tissue just before onset of senescence (promoter activity)) [Glaring 2007]; cauline leaf (high expression level (microarray)) [Glaring 2007]; companion cell (phloem, high expression just before onset of senescence (promoter activity)) [Glaring 2007]; flower (strong expression in mature flower parts (microarray)) [Glaring 2007]; leaf (strong expression in vascular tissue (abaxial side of primary vascular bundle, phloem) just before onset of senescence (promoter activity), senescent leaves (microarray)) [Glaring 2007]; spatially (vascular) and temporarily (age-dependent) restricted expression pattern (promoter activity) [Glaring 2007]; root (strong expression in vascular tissue just before onset of senescence (promoter activity)) [Glaring 2007]; sepal (strong expression in vascular tissue just before onset of senescence (promoter activity)) [Glaring 2007]; silique (strong expression in vascular tissue (floral organ abscission zone, dehiscence zone between silique walls, vascular tissue of silique walls) just before onset of senescence (promoter activity, microarray)) [Glaring 2007]; stamen (strong expression in vascular tissue just before onset of senescence (promoter activity)) [Glaring 2007]; stem (strong expression in vascular tissue just before onset of senescence (promoter activity)) [Glaring 2007]; vascular tissue (leaf, stem, root, flower, silique only just before onset of senescence (promoter activity)) [Glaring 2007]; seedling [Im 2014]; leaf (low expression in leaves) [Pirone 2017]; seed [Pirone 2017]
Post-translational modification in Arabidopsis thaliana: phosphoprotein (autophosphorylation) [Glaring 2007]; phosphoprotein (the protein possesses two vicinal phosphorylation sites, both of which are transiently phosphorylated) [Hejazi 2012]
Variants in Arabidopsis thaliana: in enzyme deficient mutant plants, phosphorylation at both C6- and C3-positions of glucose moieties in starch is dramatically decreased. In mutant plants lacking phosphoglucan, water dikinase EC 2.7.9.5, C3-bound phosphate is reduced to levels close to detection limit [Ritte 2006]; construction of transgenic Arabidopsis thaliana plants, i.e. gwd-c1, gwd-c2, and gwd-c1/gwd-c2 or sex1-8, with reduced or no GWD activity. Absence of GWD results in altered starch granule morphology but no change in the physicochemical properties of starch granules, phenotype, overview. Partially complemented GWD transgenic lines exhibit an intermediate phenotype. Effects of the mutations on starch-related enzymes in the four Arabidopsis lines, overview [Mahlow 2014]; C1019S site-directed mutagenesis, the mutant is redox-insensitiv in contrast to the wild-type enzyme [Skeffington 2014]; generation of transgenic plants expressing constitutively active GWD and of Arabidopsis plants expressing a dexamethasone-inducible silencing (RNAi) construct targeted at GWD. These plants retain normal control of starch degradation in leaves. Analysis of changes in GWD protein abundance in relation to starch levels in wild-type plants, in transgenic plants in which GWD transcripts are strongly reduced by induction of RNA interference, and in transgenic plants overexpressing GWD, overview [Skeffington 2014]
Subunits in Arabidopsis thaliana: monomer [Mahlow 2016]
Molecular weight in Arabidopsis thaliana: 14200 Da (theoretical, starch-binding domain, SBD, Asp68-Gly184, verified by SDS-PAGE) [Christiansen 2009b]; 160000 Da (recombinant StrepII-tagged enzyme) [Mahlow 2014]; 144811 Da (calculated from sequence) [Adegbaju 2020]
pH optimum in Arabidopsis thaliana: 7.4 (assay at) [Mahlow 2014]
Temperature optimum in Arabidopsis thaliana: 30 °C (assay at) [Mahlow 2014]
Cloning in Arabidopsis thaliana: expression in Saccharomyces cerevisiae YWO 0046 [Baunsgaard 2005]; in pKGWFS7 for expression N-terminally of an (eGFP)-beta-glucoronidase fusion and Agrobacterium-mediated transformation of Arabidopsis plants, in pK7FWG2 (as full-length or 158 N-terminal amino acid fragment) for expression as eGFP-fusion and subcellular localization in onion epidermis and Arabidopsis thaliana, in pPS48uYFP as full-length, C-terminal truncations (N-terminal 610, 158, or 61 amino acids) or C-terminally fused to transit peptide of AtGWD isoform 1 for Agrobacterium-mediated expression in Nicotiana benthamiana, in pGEM-4Z (as full-length or as fusion with transit peptide of AtGWD1) for in vitro transcription, translation and chloroplast import assays [Glaring 2007]; the starch-binding domain, SBD, Asp68-Gly184, of glucan, water dikinase 3 is cloned into the vector pET-28a+ for expression in Escherichia coli BL21DE3 cells, the region encoding residues 1-201, containing the chloroplast transit peptide and the SBD is fused to YFP and transiently expressed in Nicotiana benthamiana [Christiansen 2009b]; expressed in Escherichia coli BL21(DE3) cells [Hejazi 2012]; gene GWD1, the gene is located on chromosome 1, phylogenetic tree [Mahlow 2016]; gene GWD2 [Mahlow 2016]; gene GWD1, construction of transgenic plants expressing the soluble StrepII-tagged mutant enzyme, transformation via Agrobacterium tumefaciens mediation method [Mahlow 2014]; gene gwd, recombinant expression of Arabidopsis thaliana GWD mutant C1019S C-terminally fused to GFP from a 35S promoter in transgenic Arabidopsis thaliana plants Arabidopsis thaliana [Skeffington 2014]; heterologously expressed in potato tubers (Solanum tuberosum). Expression of AtGWD2 and AtGWD3 are not suitable for engineering starch with a high phosphate content in potato tubers but can provide new insights in the process of starch phosphorylation in the amyloplast [Xu 2018]
Purification in Arabidopsis thaliana: by metal-affinity chromatography after expression in Saccharomyces cerevisiae with C-terminal V5- and hexa-His-tag [Glaring 2007]; recombinant GWD3-SBD is purified on a beta-cyclodextrin Sepharose column and by an additional His-trap purification step [Christiansen 2009b]; Ni-nitrilotriacetic acid column chromatography, and gel filtration [Hejazi 2012]
Application in Arabidopsis thaliana: biotechnology the starch-phosphorylating enzymes are attractive candidates for the control of flux through starch degradation [Skeffington 2014]
Names used in Arabidopsis thaliana: AtGWD3 [Baunsgaard 2005, Xu 2018]; glucan, water dikinase [Baunsgaard 2005, Hejazi 2008, Christiansen 2009b, Mahlow 2014, Skeffington 2014]; starch-related alpha-glucan/water dikinase [Yano 2005]; alpha-glucan, water dikinase [Glaring 2007]; AtGWD2 (At4g24450) [Glaring 2007]; GWD [Hejazi 2008, Hejazi 2012, Mahlow 2016, Mahlow 2014, Skeffington 2014, Hejazi 2014]; glucan, water dikinase 3 [Christiansen 2009a, Christiansen 2009b]; GWD3 [Christiansen 2009a, Christiansen 2009b]; glucan water dikinase [Hejazi 2012, Im 2014]; alpha-glucan water dikinase 1 [Mahlow 2016]; alpha-glucan water dikinase 2 [Mahlow 2016]; At4g24450 (locus name) [Mahlow 2016]; GWD1 [Mahlow 2016, Pirone 2017]; GWD2 [Mahlow 2016, Pirone 2017, Adegbaju 2020]; At1g10760 (locus name) [Mahlow 2014]; SEX1 [Im 2014]; At1g10760 [Pirone 2017]; At4g24450 [Pirone 2017]; glucan, water dikinase 1 [Pirone 2017]; alpha-glucan water dikinase [Adegbaju 2020]; AtGWD2 [Xu 2018]; glucan water dikinase 2 [Xu 2018]; glucan water dikinase 3 [Xu 2018]

References:
[Ritte 2003] Ritte, G.; Steup, M.; Kossmann, J.; Lloyd James, R. Determination of the starch-phosphorylating enzyme activity in plant extracts (2003), Planta, 216, 798-801.
[Kotting 2005] Kotting, O.; Pusch, K.; Tiessen, A.; Geigenberger, P.; Steup, M.; Ritte, G. Identification of a novel enzyme required for starch metabolism in Arabidopsis leaves. The phosphoglucan, water dikinase (2005), Plant Physiol., 137, 242-252.
[Sherameti 2005] Sherameti, I.; Shahollari, B.; Venus, Y.; Altschmied, L.; Varma, A.; Oelmueller, R. The endophytic fungus Piriformospora indica stimulates the expression of nitrate reductase and the starch-degrading enzyme glucan-water dikinase in tobacco and Arabidopsis roots through a homeodomain transcription factor that binds to a conserved motif in their promoters (2005), J. Biol. Chem., 280, 26241-26247.
[Baunsgaard 2005] Baunsgaard, L.; Lutken, H.; Mikkelsen, R.; Glaring, M.A.; Pham, T.T.; Blennow, A. A novel isoform of glucan, water dikinase phosphorylates pre-phosphorylated alpha-glucans and is involved in starch degradation in Arabidopsis (2005), Plant J., 41, 595-605.
[Yano 2005] Yano, R.; Nakamura, M.; Yoneyama, T.; Nishida, I. Starch-related alpha-glucan/water dikinase is involved in the cold-induced development of freezing tolerance in Arabidopsis (2005), Plant Physiol., 138, 837-846.
[Ritte 2006] Ritte, G.; Heydenreich, M.; Mahlow, S.; Haebel, S.; Koetting, O.; Steup, M. Phosphorylation of C6- and C3-positions of glucosyl residues in starch is catalysed by distinct dikinases (2006), FEBS Lett., 580, 4872-4876.
[Glaring 2007] Glaring, M.A.; Zygadlo, A.; Thorneycroft, D.; Schulz, A.; Smith, S.M.; Blennow, A.; Baunsgaard, L. An extra-plastidial alpha-glucan, water dikinase from Arabidopsis phosphorylates amylopectin in vitro and is not necessary for transient starch degradation (2007), J. Exp. Bot., 58, 3949-3960.
[Hejazi 2008] Hejazi, M.; Fettke, J.; Haebel, S.; Edner, C.; Paris, O.; Frohberg, C.; Steup, M.; Ritte, G. Glucan, water dikinase phosphorylates crystalline maltodextrins and thereby initiates solubilization (2008), Plant J., 55, 323-334.
[Christiansen 2009a] Christiansen, C.; Abou Hachem, M.; Janecek, S.; Viks?-Nielsen, A.; Blennow, A.; Svensson, B. The carbohydrate-binding module family 20--diversity, structure, and function (2009), FEBS J., 276, 5006-5029.
[Christiansen 2009b] Christiansen, C.; Hachem, M.A.; Glaring, M.A.; Viks?-Nielsen, A.; Sigurskjold, B.W.; Svensson, B.; Blennow, A. A CBM20 low-affinity starch-binding domain from glucan, water dikinase (2009), FEBS Lett., 583, 1159-1163.
[Hejazi 2012] Hejazi, M.; Steup, M.; Fettke, J. The plastidial glucan, water dikinase (GWD) catalyses multiple phosphotransfer reactions (2012), FEBS J., 279, 1953-1966.
[Mahlow 2016] Mahlow, S.; Orzechowski, S.; Fettke, J. Starch phosphorylation: insights and perspectives (2016), Cell. Mol. Life Sci., 73, 2753-2764.
[Mahlow 2014] Mahlow, S.; Hejazi, M.; Kuhnert, F.; Garz, A.; Brust, H.; Baumann, O.; Fettke, J. Phosphorylation of transitory starch by alpha-glucan, water dikinase during starch turnover affects the surface properties and morphology of starch granules (2014), New Phytol., 203, 495-507.
[Skeffington 2014] Skeffington, A.W.; Graf, A.; Duxbury, Z.; Gruissem, W.; Smith, A.M. Glucan, water dikinase exerts little control over starch degradation in Arabidopsis leaves at night (2014), Plant Physiol., 165, 866-879.
[Hejazi 2014] Hejazi, M.; Mahlow, S.; Fettke, J. The glucan phosphorylation mediated by alpha-glucan, water dikinase (GWD) is also essential in the light phase for a functional transitory starch turn-over (2014), Plant Signal. Behav., 9, e28892.
[Im 2014] Im, Y.J.; Smith, C.M.; Phillippy, B.Q.; Strand, D.; Kramer, D.M.; Grunden, A.M.; Boss, W.F. Increasing phosphatidylinositol (4,5)-bisphosphate biosynthesis affects basal signaling and chloroplast metabolism in Arabidopsis thaliana (2014), Plants (Basel), 3, 27-57.
[Pirone 2017] Pirone, C.; Gurrieri, L.; Gaiba, I.; Adamiano, A.; Valle, F.; Trost, P.; Sparla, F. The analysis of the different functions of starch-phosphorylating enzymes during the development of Arabidopsis thaliana plants discloses an unexpected role for the cytosolic isoform GWD2 (2017), Physiol. Plant., 160, 447-457 .
[Adegbaju 2020] Adegbaju, M.S.; Morenikeji, O.B.; Borrego, E.J.; Hudson, A.O.; Thomas, B.N. Differential evolution of alpha-glucan water dikinase (GWD) in plants (2020), Plants (Basel), 9, 1101 .
[Xu 2018] Xu, X.; Dees, D.; Huang, X.; Visser, R.; Trindade, L. Heterologous expression of two Arabidopsis starch dikinases in potato (2018), Starch, 70, 1600324 .